Relations of Homo sapiens MGAT1 in Recon X, through Pathway Commons
The pairs below are inferred automatically from reactions and complexes. Any citations are for those, not for the pair itself.

MGAT1 catalyses a step that follows the step catalysed by MAN1A1 [PMID 1702225, 1827260, 9592125, 10915796, 12621063]; MAN1A2 [PMID 1702225, 1827260, 9592125, 10915796, 12621063]; MAN1C1 [PMID 1702225, 1827260, 9592125, 10915796, 12621063]; SLC35D2 [PMID 1702225, 1827260, 10393322, 12621063, 15082721, 15607426].
MGAT1 catalyses a step that precedes the step catalysed by ENTPD4 [PMID 9556635, 10393803, 10858452, 12621063]; MAN2A1 [PMID 1702225, 1827260, 8524845, 12621063, 16754854, 17466984].
MGAT1 controls consumption of UDP-N-acetyl-alpha-D-glucosamine(2-) [PMID 1702225, 1827260, 12621063, 15367599, 15831954, 20129637].
MGAT1 controls production of UDP(3-) [PMID 1702225, 1827260, 12621063].